Curated chemical-gene interactions, Comparative Toxicogenomics Database
Organism: organism not stated

The compound binds to protein:
- AR (PMID 25349334)

The compound results in decreased activity of protein:
- SLC22A3 (PMID 19053318)

Compound: Corticosterone (MeSH D003345)
